V1-5: pathway-derived functional interactions
Reactome functional interaction network. Organism: Homo sapiens.

- V1-5 acts on [catalysis, same complex, shared input] VAV1, VAV2, VAV3.
- V1-5 acts on [catalysis] BTK, C2, C4A, C4B, GAB2, GRAP2, GRB2, ITK, LAT, LAT2, LCP2, PRKCQ, RAC1, SHC1, SOS1, TEC.
- V1-5 acts on and is acted on by [activation, catalysis, same complex, shared input] C1QA, C1QB, C1QC.
- V1-5 acts on and is acted on by [catalysis, same complex, shared input] CD247, CD3G, FCGR1A, FCGR2A, FCGR3A, IGHG1, IGHG2, IGHG3, IGHG4, IGHV, IGHV1-2, IGHV1-46, IGHV1-69, IGHV2-5, IGHV2-70, IGHV3-11, IGHV3-13, IGHV3-23, IGHV3-30, IGHV3-33, IGHV3-48, IGHV3-53, IGHV3-7, IGHV3-9, IGHV4-34, IGHV4-39, IGHV4-59, IGHV7-81, IGLC1, IGLC2, IGLC3, IGLC6, IGLC7, PLCG1, PLCG2, SYK.
- V1-5 acts on and is acted on by [catalysis, shared input] IGKC, IGKV1-12, IGKV1-16, IGKV1-17, IGKV1-33, IGKV1-39, IGKV1-5, IGKV1D-12, IGKV1D-16, IGKV2-29, IGKV2-30, IGKV2D-28, IGKV2D-30, IGKV2D-40, IGKV3-11, IGKV3-15, IGKV3-20, IGKV3D-20, IGKV4-1, IGKV5-2, IGLV, IGLV1-40, IGLV1-44, IGLV1-47, IGLV1-51, IGLV2-11, IGLV2-14, IGLV2-23, IGLV2-8, IGLV3-1, IGLV3-19, IGLV3-21, IGLV3-25, IGLV3-27, IGLV6-57, IGLV7-43, V1-11, V1-13, V1-16, V1-20, V1-3, V1-7, V1-9, V2-11, V2-15, V2-17, V2-19, V2-8, V3-2, V3-3, V3-4, V4-1, V4-2, V4-6, V5-1, V5-4, V5-6.
- V1-5 is acted on by [activation] CRP.
- V1-5 is acted on by [catalysis, same complex] LYN.
- V1-5 is acted on by [catalysis] FGR, FYN, HCK, SRC, YES1.
- V1-5 is functionally linked, without direction, to [same complex, shared input] CRK, DOCK1, ELMO1, ELMO2, FCAMR, FCER1A, FCER1G, FCGR2B, MS4A2, PIK3CA, PIK3CB, PIK3R1, PIK3R2, SERPING1.
- V1-5 is functionally linked, without direction, to [same complex] AMBP, C1R, C1S, IGHA1, IGHA2, IGHE, JCHAIN.
- V1-5 is functionally linked, without direction, to [shared input] ACTR2, ACTR3, ARPC1A, ARPC1B, ARPC2, ARPC3, ARPC4, ARPC5, MYH2, MYO1C.